# N-alpha-acetyltransferase 30, NatC catalytic subunit (MAK3, YPR051W, UniProt Q03503); also called L-A virus GAG protein N-acetyltransferase subunit MAK3, Maintenance of killer protein 3, N-terminal acetyltransferase C complex catalytic subunit MAK3, NatC complex subunit MAK3

Organism: Saccharomyces cerevisiae S288C
EC: 2.3.1.256
Location: Cytoplasm. Nucleus
General function: Involved in N-acetyltransferase activity
Specific function: Catalytic component of the NatC N-terminal acetyltransferase, which catalyzes acetylation of the N-terminus Met of L-A virus Gag protein

## Metabolites
Coenzyme A; Acetyl-CoA

## Gene Ontology
Function: transferase activity, transferring acyl groups other than amino-acyl groups; acyltransferase activity; acetyltransferase activity; N-acetyltransferase activity; catalytic activity; transferase activity; transferase activity, transferring acyl groups
Process: metabolic process

## References
PMID 1400344, PMID 9169875, PMID 1339437, PMID 11274203, PMID 14562095, PMID 14562106